UDP-4-amino-4-deoxy-L-arabinose formyltransferase
Rhea reaction RHEA:24706

Enzyme classification: EC 2.1.2.13, UDP-4-amino-4-deoxy-L-arabinose formyltransferase
Equation: UDP-4-amino-4-deoxy-beta-L-arabinose + (6R)-10-formyltetrahydrofolate = UDP-4-deoxy-4-formamido-beta-L-arabinose + (6S)-5,6,7,8-tetrahydrofolate + H(+)
Left side:
- UDP-4-amino-4-deoxy-beta-L-arabinose [UDP-4-amino-4-deoxy-β-L-arabinopyranose(1−)]: CHEBI:58708; formula C14H22N3O15P2, charge -1; SMILES [NH3+][C@H]1CO[C@H](OP(=O)([O-])OP(=O)([O-])OC[C@H]2O[C@@H](n3ccc(=O)[nH]c3=O)[C@H](O)[C@@H]2O)[C@H](O)[C@H]1O
- (6R)-10-formyltetrahydrofolate [(6R)-10-formyltetrahydrofolate(2−)]: CHEBI:195366; formula C20H21N7O7, charge -2; SMILES Nc1nc2c(c(=O)[nH]1)N[C@@H](CN(C=O)c1ccc(C(=O)N[C@@H](CCC(=O)[O-])C(=O)[O-])cc1)CN2
Right side:
- UDP-4-deoxy-4-formamido-beta-L-arabinose [UDP-4-deoxy-4-formamido-β-L-arabinopyranose(2−)]: CHEBI:58709; formula C15H21N3O16P2, charge -2; SMILES O=CN[C@H]1CO[C@H](OP(=O)([O-])OP(=O)([O-])OC[C@H]2O[C@@H](n3ccc(=O)[nH]c3=O)[C@H](O)[C@@H]2O)[C@H](O)[C@H]1O
- (6S)-5,6,7,8-tetrahydrofolate [(6S)-5,6,7,8-tetrahydrofolate(2−)]: CHEBI:57453; formula C19H21N7O6, charge -2; SMILES Nc1nc2c(c(=O)[nH]1)N[C@@H](CNc1ccc(C(=O)N[C@@H](CCC(=O)[O-])C(=O)[O-])cc1)CN2
- H(+) [hydron]: CHEBI:15378; formula H, charge 1; SMILES [H+]
Reaction SMILES (left to right): [NH3+][C@H]1CO[C@H](OP(=O)([O-])OP(=O)([O-])OC[C@H]2O[C@@H](N3C=CC(=O)NC3=O)[C@H](O)[C@@H]2O)[C@H](O)[C@H]1O.[H]C(=O)N(C[C@H]1CNC2=C(N1)C(=O)NC(N)=N2)C1=CC=C(C(=O)N[C@@H](CCC(=O)[O-])C(=O)[O-])C=C1>>[H]C(=O)N[C@H]1CO[C@H](OP(=O)([O-])OP(=O)([O-])OC[C@H]2O[C@@H](N3C=CC(=O)NC3=O)[C@H](O)[C@@H]2O)[C@H](O)[C@H]1O.NC1=NC2=C(N[C@@H](CNC3=CC=C(C(=O)N[C@@H](CCC(=O)[O-])C(=O)[O-])C=C3)CN2)C(=O)N1.[H+]
Status: approved, chemically balanced.
Gene Ontology function: GO:0099619 UDP-4-amino-4-deoxy-L-arabinose formyltransferase activity
Cross-references: EcoCyc RXN0-1862; MetaCyc RXN0-1862; KEGG R07660

Enzymes curated in Swiss-Prot (75 proteins, 75 organisms):
- Escherichia coli (strain K12): arnA, Bifunctional polymyxin resistance protein ArnA (P77398; physiological direction left-to-right; experimental; PMID:15807526)
- Aeromonas hydrophila subsp. hydrophila (strain ATCC 7966 / DSM 30187 / BCRC 13018 / CCUG 14551 / JCM 1027 / KCTC 2358 / NCIMB 9240 / NCTC 8049): arnA, Bifunctional polymyxin resistance protein ArnA (A0KGY6; by sequence model)
- Aeromonas salmonicida (strain A449): arnA, Bifunctional polymyxin resistance protein ArnA (A4SQW9; by sequence model)
- Enterobacter sp. (strain 638): arnA, Bifunctional polymyxin resistance protein ArnA (A4WAM3; by sequence model)
- Erwinia tasmaniensis (strain DSM 17950 / CFBP 7177 / CIP 109463 / NCPPB 4357 / Et1/99): arnA, Bifunctional polymyxin resistance protein ArnA (B2VBI9; by sequence model)
- Escherichia coli (strain 55989 / EAEC): arnA, Bifunctional polymyxin resistance protein ArnA (B7LAS0; by sequence model)
- Escherichia coli (strain ATCC 8739 / DSM 1576 / NBRC 3972 / NCIMB 8545 / WDCM 00012 / Crooks): arnA, Bifunctional polymyxin resistance protein ArnA (B1IXT2; by sequence model)
- Escherichia coli (strain K12 / DH10B): arnA, Bifunctional polymyxin resistance protein ArnA (B1X8W8; by sequence model)
- Escherichia coli (strain K12 / MC4100 / BW2952): arnA, Bifunctional polymyxin resistance protein ArnA (C4ZU97; by sequence model)
- Escherichia coli (strain SE11): arnA, Bifunctional polymyxin resistance protein ArnA (B6I7J8; by sequence model)
- Escherichia coli (strain SMS-3-5 / SECEC): arnA, Bifunctional polymyxin resistance protein ArnA (B1LLK9; by sequence model)
- Escherichia coli (strain UTI89 / UPEC): arnA, Bifunctional polymyxin resistance protein ArnA (Q1R9G0; by sequence model)
- Escherichia coli O127:H6 (strain E2348/69 / EPEC): arnA, Bifunctional polymyxin resistance protein ArnA (B7UFR7; by sequence model)
- Escherichia coli O139:H28 (strain E24377A / ETEC): arnA, Bifunctional polymyxin resistance protein ArnA (A7ZP73; by sequence model)
- Escherichia coli O157:H7: arnA, Bifunctional polymyxin resistance protein ArnA (Q8XDZ3; by sequence model)
- Escherichia coli O157:H7 (strain EC4115 / EHEC): arnA, Bifunctional polymyxin resistance protein ArnA (B5YXP8; by sequence model)
- Escherichia coli O17:K52:H18 (strain UMN026 / ExPEC): arnA, Bifunctional polymyxin resistance protein ArnA (B7N5M0; by sequence model)
- Escherichia coli O1:K1 / APEC: arnA, Bifunctional polymyxin resistance protein ArnA (A1ADA7; by sequence model)
- Escherichia coli O45:K1 (strain S88 / ExPEC): arnA, Bifunctional polymyxin resistance protein ArnA (B7MG22; by sequence model)
- Escherichia coli O6:H1 (strain CFT073 / ATCC 700928 / UPEC): arnA, Bifunctional polymyxin resistance protein ArnA (Q8FFM1; by sequence model)
- Escherichia coli O6:K15:H31 (strain 536 / UPEC): arnA, Bifunctional polymyxin resistance protein ArnA (Q0TFI7; by sequence model)
- Escherichia coli O7:K1 (strain IAI39 / ExPEC): arnA, Bifunctional polymyxin resistance protein ArnA (B7NNT4; by sequence model)
- Escherichia coli O8 (strain IAI1): arnA, Bifunctional polymyxin resistance protein ArnA (B7M5T7; by sequence model)
- Escherichia coli O81 (strain ED1a): arnA, Bifunctional polymyxin resistance protein ArnA (B7MXT6; by sequence model)
- Escherichia coli O9:H4 (strain HS): arnA, Bifunctional polymyxin resistance protein ArnA (A8A2C2; by sequence model)
- Escherichia fergusonii (strain ATCC 35469 / DSM 13698 / CCUG 18766 / IAM 14443 / JCM 21226 / LMG 7866 / NBRC 102419 / NCTC 12128 / CDC 0568-73): arnA, Bifunctional polymyxin resistance protein ArnA (B7LM76; by sequence model)
- Klebsiella pneumoniae subsp. pneumoniae (strain ATCC 700721 / MGH 78578): arnA, Bifunctional polymyxin resistance protein ArnA (A6TF98; by sequence model)
- Klebsiella variicola (strain 342) (Klebsiella pneumoniae): arnA, Bifunctional polymyxin resistance protein ArnA (B5XTK9; by sequence model)
- Pectobacterium atrosepticum (strain SCRI 1043 / ATCC BAA-672) (Erwinia carotovora subsp. atroseptica): arnA, Bifunctional polymyxin resistance protein ArnA (Q6D2F1; by sequence model)
- Pectobacterium carotovorum subsp. carotovorum (strain PC1): arnA, Bifunctional polymyxin resistance protein ArnA (C6DAW5; by sequence model)
- Photorhabdus laumondii subsp. laumondii (strain DSM 15139 / CIP 105565 / TT01) (Photorhabdus luminescens subsp. laumondii): arnA, Bifunctional polymyxin resistance protein ArnA (Q7N3Q7; by sequence model)
- Proteus mirabilis (strain HI4320): arnA, Bifunctional polymyxin resistance protein ArnA (B4ETL7; by sequence model)
- Pseudomonas aeruginosa (strain ATCC 15692 / DSM 22644 / CIP 104116 / JCM 14847 / LMG 12228 / 1C / PRS 101 / PAO1): arnA, Bifunctional polymyxin resistance protein ArnA (Q9HY63; by sequence model)
- Pseudomonas aeruginosa (strain LESB58): arnA, Bifunctional polymyxin resistance protein ArnA (B7VBN2; by sequence model)
- Pseudomonas aeruginosa (strain UCBPP-PA14): arnA, Bifunctional polymyxin resistance protein ArnA (Q02R25; by sequence model)
- Pseudomonas fluorescens (strain ATCC BAA-477 / NRRL B-23932 / Pf-5): arnA, Bifunctional polymyxin resistance protein ArnA (Q4KC82; by sequence model)
- Pseudomonas fluorescens (strain Pf0-1): arnA, Bifunctional polymyxin resistance protein ArnA (Q3KCC1; by sequence model)
- Pseudomonas fluorescens (strain SBW25): arnA, Bifunctional polymyxin resistance protein ArnA (C3KAD2; by sequence model)
- Pseudomonas paraeruginosa (strain DSM 24068 / PA7) (Pseudomonas aeruginosa (strain PA7)): arnA, Bifunctional polymyxin resistance protein ArnA (A6V1P0; by sequence model)
- Pseudomonas savastanoi pv. phaseolicola (strain 1448A / Race 6) (Pseudomonas syringae pv. phaseolicola (strain 1448A / Race 6)): arnA, Bifunctional polymyxin resistance protein ArnA (Q48HZ1; by sequence model)
- Pseudomonas syringae pv. syringae (strain B728a): arnA, Bifunctional polymyxin resistance protein ArnA (Q4ZSZ2; by sequence model)
- Salmonella agona (strain SL483): arnA, Bifunctional polymyxin resistance protein ArnA (B5EZH8; by sequence model)
- Salmonella choleraesuis (strain SC-B67): arnA, Bifunctional polymyxin resistance protein ArnA (P0C0R6; by sequence model)
- Salmonella dublin (strain CT_02021853): arnA, Bifunctional polymyxin resistance protein ArnA (B5FNT9; by sequence model)
- Salmonella enteritidis PT4 (strain P125109): arnA, Bifunctional polymyxin resistance protein ArnA (B5R272; by sequence model)
- Salmonella gallinarum (strain 287/91 / NCTC 13346): arnA, Bifunctional polymyxin resistance protein ArnA (B5RCC4; by sequence model)
- Salmonella heidelberg (strain SL476): arnA, Bifunctional polymyxin resistance protein ArnA (B4TBG6; by sequence model)
- Salmonella newport (strain SL254): arnA, Bifunctional polymyxin resistance protein ArnA (B4SYX1; by sequence model)
- Salmonella paratyphi A (strain AKU_12601): arnA, Bifunctional polymyxin resistance protein ArnA (B5BCP6; by sequence model)
- Salmonella paratyphi A (strain ATCC 9150 / SARB42): arnA, Bifunctional polymyxin resistance protein ArnA (Q5PNA6; by sequence model)
- Salmonella paratyphi B (strain ATCC BAA-1250 / SPB7): arnA, Bifunctional polymyxin resistance protein ArnA (A9N5B2; by sequence model)
- Salmonella paratyphi C (strain RKS4594): arnA, Bifunctional polymyxin resistance protein ArnA (C0Q069; by sequence model)
- Salmonella schwarzengrund (strain CVM19633): arnA, Bifunctional polymyxin resistance protein ArnA (B4TPI2; by sequence model)
- Salmonella typhi: arnA, Bifunctional polymyxin resistance protein ArnA (Q8Z540; by sequence model)
- Salmonella typhimurium (strain LT2 / SGSC1412 / ATCC 700720): arnA, Bifunctional polymyxin resistance protein ArnA (O52325)
- Serratia proteamaculans (strain 568): arnA, Bifunctional polymyxin resistance protein ArnA (A8GDR7; by sequence model)
- Shewanella sediminis (strain HAW-EB3): arnA, Bifunctional polymyxin resistance protein ArnA (A8FRR2; by sequence model)
- Shigella boydii serotype 18 (strain CDC 3083-94 / BS512): arnA, Putative bifunctional polymyxin resistance protein ArnA (B2TW38)
- Shigella boydii serotype 4 (strain Sb227): arnA, Bifunctional polymyxin resistance protein ArnA (Q31YK2; by sequence model)
- Shigella dysenteriae serotype 1 (strain Sd197): arnA, Bifunctional polymyxin resistance protein ArnA (Q32DT3; by sequence model)
- Shigella flexneri: arnA, Bifunctional polymyxin resistance protein ArnA (Q83QT8; by sequence model)
- Shigella flexneri serotype 5b (strain 8401): arnA, Bifunctional polymyxin resistance protein ArnA (Q0T2M8; by sequence model)
- Shigella sonnei (strain Ss046): arnA, Bifunctional polymyxin resistance protein ArnA (Q3YZV1; by sequence model)
- Sodalis glossinidius (strain morsitans): arnA, Bifunctional polymyxin resistance protein ArnA (Q2NRV7; by sequence model)
- Wigglesworthia glossinidia brevipalpis: arnA, Bifunctional polymyxin resistance protein ArnA (Q8D341; by sequence model)
- Yersinia enterocolitica serotype O:8 / biotype 1B (strain NCTC 13174 / 8081): arnA, Bifunctional polymyxin resistance protein ArnA (A1JPN5; by sequence model)
- Yersinia pestis: arnA, Bifunctional polymyxin resistance protein ArnA (Q8ZDX8; by sequence model)
- Yersinia pestis (strain Pestoides F): arnA, Bifunctional polymyxin resistance protein ArnA (A4TIM4; by sequence model)
- Yersinia pestis bv. Antiqua (strain Angola): arnA, Bifunctional polymyxin resistance protein ArnA (A9R093; by sequence model)
- Yersinia pestis bv. Antiqua (strain Antiqua): arnA, Bifunctional polymyxin resistance protein ArnA (Q1C742; by sequence model)
- Yersinia pestis bv. Antiqua (strain Nepal516): arnA, Bifunctional polymyxin resistance protein ArnA (Q1CIH7; by sequence model)
- Yersinia pseudotuberculosis serotype I (strain IP32953): arnA, Bifunctional polymyxin resistance protein ArnA (Q93PD8; by sequence model)
- Yersinia pseudotuberculosis serotype IB (strain PB1/+): arnA, Bifunctional polymyxin resistance protein ArnA (B2K5L3; by sequence model)
- Yersinia pseudotuberculosis serotype O:1b (strain IP 31758): arnA, Bifunctional polymyxin resistance protein ArnA (A7FHH4; by sequence model)
- Yersinia pseudotuberculosis serotype O:3 (strain YPIII): arnA, Bifunctional polymyxin resistance protein ArnA (B1JJ30; by sequence model)

Literature: PMID:15809294, PMID:15695810
